Curated chemical-gene interactions, Comparative Toxicogenomics Database
Organism: Homo sapiens

The compound results in decreased activity of protein:
- CDK4 (PMID 24795392)

The compound results in increased secretion of protein:
- GPT (PMID 29655783)

Interactions in context:
- the compound inhibits the reaction [CDC37 protein binds to CDK4 protein] (PMID 29091774)
- the compound inhibits the reaction [CDC37 protein binds to CDK6 protein] (PMID 29091774)

Effects on cell and tissue processes:
- the compound results in increased activation of cysteine-type endopeptidase activity involved in apoptotic process, in Hepatocytes, Cells, Cultured (PMID 29655783)
- the compound results in decreased ATP biosynthetic process, in Hepatocytes, Cells, Cultured (PMID 29655783)

Compound: ribociclib (MeSH C000589651)
